Organism: Bacillus pumilus (strain SAFR-032)

Sub-pathway: L-methionine from L-homocysteine (MetE route)
Step 1 of 1: 5-methyltetrahydropteroyltriglutamate--homocysteine methyltransferase, gene metE (BPUM_1215), UniProt A8FCD2, EC 2.1.1.14
  5-methyltetrahydropteroyltri-L-glutamate + L-homocysteine = tetrahydropteroyltri-L-glutamate + L-methionine [RHEA:21196]
  Cofactors: Zn(2+)
  Evidence for the pathway: by sequence model

Sub-pathway: O-acetyl-L-homoserine from L-homoserine
Step 1 of 1: Homoserine O-acetyltransferase, gene metAA (BPUM_1927), UniProt A8FED0, EC 2.3.1.31
  L-homoserine + acetyl-CoA = O-acetyl-L-homoserine + CoA [RHEA:13701]
  Location: Cytoplasm
  Evidence for the pathway: by sequence model

Pathway: L-methionine biosynthesis via de novo pathway (amino-acid biosynthesis) in Bacillus pumilus (strain SAFR-032).
